MNXR157042: Modeling: exchange reaction, photon absorption (540nm-560nm)

Reaction: Photon (540nm-560nm) (MNXM1093987) [side 1] = Photon (540nm-560nm) (MNXM1093987) [side 2]
Mass and charge balanced. Transport between compartments.

The same reaction in each source database:
- BiGG EX_photon550_e (Modeling: exchange reaction, photon absorption (540nm-560nm)): Photon (540nm-560nm) [model boundary] = Photon (540nm-560nm) [extracellular]
